Network: Lysine degradation 3
KEGG network element N01687, Homo sapiens
Type: Reference

Definition
Glutaryl-CoA -- GCDH -> Crotonoyl-CoA

Steps
(1) Glutaryl-CoA is converted or moved to Crotonoyl-CoA by GCDH.

Metabolites
* Glutaryl-CoA (C00527)
* Crotonoyl-CoA (C00877)

Genes
* GCDH; glutaryl-CoA dehydrogenase (GeneID 2639)

Network maps
* Lysine degradation (nt06036)

Pathways
* Lysine degradation (hsa00310)

References
* Leandro J and Houten SM. The lysine degradation pathway: Subcellular compartmentalization and enzyme deficiencies. Mol Genet Metab 131:14-22 (2020) doi:10.1016/j.ymgme.2020.07.010
